Reaction: S-Adenosyl-L-methionine + Protein N6,N6-dimethyl-L-lysine <-> S-Adenosyl-L-homocysteine + Protein N6,N6,N6-trimethyl-L-lysine (SABIO-RK)